NEK7: innate immunity interactions
Curated in InnateDB. Organism: Homo sapiens.

- WHSC1 interacts with NEK7 (physical association; NEK7 dna). chromatin immunoprecipitation assay, head and neck squamous cell carcinoma cell line, PMID 25280969